Drug: Exaprolol hydrochloride (USAN)
KEGG drug D04120

[Properties]
* Formula: C18H29NO2. HCl
* Exact mass: 327.1965
* Mol weight: 327.89

[Efficacy]
* Antihypertensive, beta-Adrenergic receptor antagonist

[Targets]
* ADRB

[Pathways of the targets]
* Neuroactive ligand-receptor interaction (hsa04080)
* Adrenergic signaling in cardiomyocytes (hsa04261)

[Classification]
* Target-based classification of drugs > G Protein-coupled receptors > Rhodopsin family > Adrenaline > ADRB

[Comment]
* Propranolol derivative
* Anti-adrenergic (beta-receptor)

[Cross-references]
* CAS: 59333-90-3
* PubChem: 47206068
* LigandBox: D04120
* NIKKAJI: J447.381G
